ferrite
Mus musculus, Comparative Toxicogenomics Database, MeSH C001215

Interactions in context:
- [Dextrans co-treated with ferrite analog] results in increased expression of IL10 mRNA (PMID 26576301)
- [Dextrans co-treated with ferrite analog] results in decreased expression of IRAK1 mRNA (PMID 26576301)
- [Dextrans co-treated with ferrite analog] results in decreased expression of TNFRSF1B mRNA (PMID 26576301)
